ravoxertinib
Type: synthetic organic

Targets:
mitogen-activated protein kinase 1 [MAPK1] (inhibitor, inhibition, selective; pIC50 7.8-8.5; human; PMID 27227380)
mitogen-activated protein kinase 3 [MAPK3] (inhibitor, inhibition, selective; pIC50 8.2-8.5; human; PMID 27227380)